Pathway figure: Oncogenic Ras promotes overgrowth by stimulating Eiger/TNF exocytosis and activating JNK-JAK-STAT non-autonomous proliferation signaling
Paper: Oncogenic Ras stimulates Eiger/TNF exocytosis to promote growth. Chiswili Chabu, et al. Development. 2014 Dec 15;141(24):4729-4739. PMC4299269, Fig. 8
Automatic matches of the figure's words to Homo sapiens gene names (unchecked): MAPK10, MAPK9, MAPK8

Caption: Oncogenic Ras promotes overgrowth by stimulating Eiger/TNF exocytosis and activating JNK-JAK-STAT non-autonomous proliferation signaling. Eiger normally activates JNK to trigger cell death. JAK-STAT signaling on the other end promotes cell proliferation (black arrows). Sec15 blocks Eiger-induced cell death (green inhibition arrow) by promoting (top green arrow) the exocytosis of Eiger to the surrounding wild-type cells (top red arrow). This results in JNK activation in the surrounding wild-type (WT) cells, which non-autonomously activates the JAK-STAT pathway (bottom red arrow) to promote oncogenic Ras tumor growth.
